Pathway: GMP biosynthesis
Organism: Chlamydia felis (strain Fe/C-56) (Chlamydophila felis)

Class: Purine metabolism

Sub-pathway: GMP from XMP (L-Gln route)
Step 1 of 1: GMP synthase [glutamine-hydrolyzing], gene guaA (CF0428), UniProt Q254T8, EC 6.3.5.2
  XMP + L-glutamine + ATP + H2O = GMP + L-glutamate + AMP + diphosphate + 2 H(+) [RHEA:11680]
  Evidence for the pathway: by sequence model
